Reaction: NADH + L-sorbose 1-phosphate = H(+) + NAD(+) + D-mannitol 1-phosphate
Mass and charge balanced.
Compounds:
- NADH (MNXM10; chebi:57945), C21H27N7O14P2, charge -2, SMILES NC(=O)C1=CN([C@@H]2O[C@H](COP(=O)([O-])OP(=O)([O-])OC[C@H]3O[C@@H](N4C=NC5=C4N=CN=C5N)[C@H](O)[C@@H]3O)[C@@H](O)[C@H]2O)C=CC1
- L-sorbose 1-phosphate (MNXM722989; chebi:38342), C6H13O9P, charge 0, SMILES O=C(COP(=O)(O)O)[C@@H](O)[C@H](O)[C@@H](O)CO
- H(+) (MNXM1; mnx:PROTON), H, charge 1, SMILES [H+]
- NAD(+) (MNXM8; chebi:57540), C21H26N7O14P2, charge -1, SMILES NC(=O)C1=CC=C[N+]([C@@H]2O[C@H](COP(=O)([O-])OP(=O)([O-])OC[C@H]3O[C@@H](N4C=NC5=C4N=CN=C5N)[C@H](O)[C@@H]3O)[C@@H](O)[C@H]2O)=C1
- D-mannitol 1-phosphate (MNXM90126; chebi:61381), C6H13O9P, charge -2, SMILES O=P([O-])([O-])OC[C@@H](O)[C@@H](O)[C@H](O)[C@H](O)CO

The same reaction in each source database:
- ModelSEED: NADH + H+ + L-Sorbose 1P = NAD + D-glucitol 6-phosphate

Names: R262-RXN.c.metaexp.NAD_NADH
EC numbers: 1.1.1.-
Source identifiers: ModelSEED rxn37015
MetaNetX MNXR182118
